# CD160 signalling
Organism: Homo sapiens
Source: CellChatDB v2

Ligand -> receptor pairs (+ joins subunits):
CD160 -> TNFRSF14 (cell-cell contact; PMID 21959263, 18193050)

Ligand-side genes: CD160 (CD160 antigen)
Receptor genes: TNFRSF14 (Tumor necrosis factor receptor superfamily member 14)